Organism: Saccharomyces cerevisiae S288C
General function: pheromone-dependent signal transduction involved in conjugation with cellular fusion
Specific function: The active factor is excreted into the culture medium by haploid cells of the A mating type and acts on cells of the opposite mating type (type alpha). It mediates the conjugation process between the two types by inhibiting the initiation of DNA synthesis in type alpha cells and synchronizing them with type A.

## Pathways
Stress-activated signalling pathways: pheromone stress test 1 (PW012843)

## Gene Ontology
Function: pheromone-dependent signal transduction involved in conjugation with cellular fusion; extracellular region; plasma membrane; mating pheromone activity

Protein: Mating hormone A-factor 1 (MFA1, YDR461W, UniProt P34165)